COL1A1: pathway-derived functional interactions
Reactome functional interaction network. Organism: Homo sapiens.

COL1A1 acts on [catalysis, same complex] FYN.
COL1A1 is acted on by [activation, catalysis] PCOLCE.
COL1A1 is acted on by [activation] PCOLCE2.
COL1A1 is acted on by [catalysis, same complex, shared input] P4HB, PTK2, PTK2B.
COL1A1 is acted on by [catalysis] ADAMTS14, ADAMTS2, ADAMTS3, BMP1, CRTAP, P3H1, P4HA1, P4HA2, P4HA3, PPIB, TLL1.
COL1A1 is acted on by [expression control] CTCF, EP300, JUN, MYBL2, NFIC, NFKB1, RELA, SP1, SP3, TFAP2A.
COL1A1 is functionally linked, without direction, to [same complex, shared input] ACTB, ACTBL2, ACTG1, ACTN1, ACTN2, ACTN4, CAV1, COL1A2, DMBT1, FLNA, FLNB, FLT4, ITGA1, ITGA10, ITGA11, ITGA2, ITGA2B, ITGA3, ITGA4, ITGA5, ITGA6, ITGA7, ITGA8, ITGA9, ITGAD, ITGAE, ITGAL, ITGAM, ITGAV, ITGAX, ITGB1, ITGB2, ITGB3, ITGB4, ITGB5, ITGB6, ITGB7, ITGB8, ITGBL1, MSR1, SERPINH1, VCL, VEGFD.
COL1A1 is functionally linked, without direction, to [same complex] FN1, LAMA1, LAMA2, LAMA3, LAMA4, LAMA5, LAMB1, LAMB2, LAMB3, LAMB4, LAMC1, LAMC2, LAMC3, NTN4.
COL1A1 is functionally linked, without direction, to [shared input] LIMS1, PARVA, PARVB.